Pathway figure: Tyrosine kinase inhibitor (TKI)-based OFF-switch
Paper: Engineering Next-Generation CAR-T Cells for Better Toxicity Management. Alain E. Andrea, et al. Int J Mol Sci. 2020 Nov;21(22):8620. PMC7696189, Figure 7
Candidate Homo sapiens genes, from OCR of the figure and alias matching: CD19, CD4, LCK, ZAP70

Caption: Schematic representation of the tyrosine kinase inhibitor (TKI)-based OFF-switch. The TKI dasatinib inhibits the phosphorylation of CD3ζ and ZAP70, which have a key role in the T-cell receptor (TCR) signaling pathway (Adapted from Wu et al., 2019).
